Gastric
Organism: Homo sapiens
Source: UniProt tissue, tissue

Members (11):
1. ADGRE5, COPA, CRIPTO, FGFR4, HID1, HMGB2, PRDM5, S100A8, S100A9, TMPRSS4, TSPAN8